One subsystem of Bordbar2011_TissueSpecific-Hepatocyte_MetabolicNetwork (BioModels MODEL1111070001), a genome-scale metabolic model of Homo sapiens: 3 reactions and 3 genes.

1. phenylalanine 4-monooxygenase
   O2 + L-Phenylalanine + Tetrahydrobiopterin => 6,7-Dihydrobiopterin + H2O + L-Tyrosine  (cytoplasm)
   Genes: NM_000277.1

2. phenylalanine transaminase, EC 2.6.1.1, 2.6.1.5, 2.6.1.57
   2-Oxoglutarate + L-Phenylalanine <=> L-Glutamate + Phenylpyruvate  (cytoplasm)
   Genes: NM_002079.1

3. 4-hydroxyphenylpyruvate dioxygenase
   O2 + Phenylpyruvate => 2-Hydroxyphenylacetate + CO2  (cytoplasm)
   Genes: NM_002150.2

Genes: NM_002150.2, NM_000277.1, NM_002079.1

Subsystem: Phenylalanine metabolism